Membrane Transport

ModelSEED model template for core metabolism, version 6. Each reaction is followed by the functional roles that bring it into a model.

D-Glucose [extracellular] + Phosphoenolpyruvate [cytosol] => Pyruvate [cytosol] + D-glucose-6-phosphate [cytosol] (rxn05226; conditional)
  requires: PTS system, glucose-specific IIB component (EC 2.7.1.69) AND PTS system, glucose-specific IIA component (EC 2.7.1.69) AND PTS system, glucose-specific IIC component (EC 2.7.1.69) AND PTS system, glucose-specific IIABC component (ptsG) AND Phosphocarrier protein of PTS system AND PTS system glucose-specific IIABC component AND PTS system, glucose-specific IIBC component (EC 2.7.1.69) AND PTS system glucose-specific enzyme IIB component AND PTS system, maltose and glucose-specific IIA component (EC 2.7.1.69) AND glucose PTS, EIIA( EC:2.7.1.69 ) AND PTS system, glucose-specific IIA component AND Phosphoenolpyruvate-protein phosphotransferase of PTS system (EC 2.7.3.9) AND PTS system, glucose-specific IIABC component (EC 2.7.1.69) AND PTS system, glucose-specific IIB component (EC 2.7.1.199) AND PTS system, maltose and glucose-specific IIC component AND PTS system, maltose and glucose-specific IIB component (EC 2.7.1.69) AND PTS system, maltose and glucose-specific IIC component (EC 2.7.1.69) AND PTS system, glucose-specific IIC component AND PTS system, glucose-specific IIA component (EC 2.7.1.199) AND Phosphotransferase system, phosphocarrier protein HPr AND PTS system, maltose and glucose-specific IIA component AND PTS system, IIA component AND PTS system, maltose and glucose-specific IIB component (EC 2.7.1.208) AND glucose/sucrose specific PTS system IIB component